Automatic matches of the figure's words to Homo sapiens gene names (unchecked): TDO2, TYRP1, IDO1

Caption: . Immune tolerance mechanism by IDO1:TDO2 overexpression in cancer-associated inflammation environment.
Paper: Understanding the role of the kynurenine pathway in human breast cancer immunobiology. Benjamin Heng, et al. Oncotarget. 2016 Feb 9;7(6):6506-6520. PMC4872729, Figure 3
Pathway figure: Understanding the role of the kynurenine pathway in human breast cancer immunobiology
